Caption: Schematic diagram outlines a signaling pathway that may mediate ANG II- and AA-induced ERK activation and fibronectin synthesis from G protein-coupled receptors and receptor tyrosine kinase in rabbit proximal tubule cells consistent with our present and previous observations. Both ANG II and AA induce tyrosine phosphorylation of the autophosphorylation site and the SH2 domain of c- Src. However, ANG II, but not AA, leads to Gβγ-dependent c-Src activation, leading to association of Src kinase with EGFR via the SH2 domain. The association of c-Src (through Src SH2 domain) with EGFR results in the mutual stimulation of c-Src catalytic activity and enhanced phosphorylation of Shc/Grb2/Sos and p21Ras, which leads to the activation of ERK and increased fibronectin protein synthesis.
Paper: Angiotensin II stimulates fibronectin protein synthesis via a Gβγ/arachidonic acid-dependent pathway. Larry D. Alexander, et al. Am J Physiol Renal Physiol. 2014 Aug 1;307(3):F287-F302. PMC4121571, F15
Pathway figure: Angiotensin II stimulates fibronectin protein synthesis via a Gβγ/arachidonic acid-dependent pathway.
